Subunit: WDR37
Organism: Homo sapiens

Complexes listed under this subunit:
- HT_DM_Cluster267: SERPINE3, SERPINI2, SERPINC1, SERPINE1, SERPINA5, SERPINE2, SERPINB5, SERPINB9, PACS1, PACS2, SERPINI1, WDR37 [Compleat; PMID 22036573]